EC 3.4.21.113: pestivirus NS3 polyprotein peptidase (BRENDA) (part 2 of 2)
Reaction: Leu is conserved at position P1 for all four cleavage sites. Alanine is found at position P1' of the NS4A-NS4B cleavage site, whereas serine is found at position P1' of the NS3-NS4A, NS4B-NS5A and NS5A-NS5B cleavage sites

IC50:
- 0.00013 mM for 12-cyclohexyl-5,5-dimethyl-11,14-dioxo-2,6-dioxa-10,13-diazatricyclo[14.3.1.17,10]henicosa-1(19),16(20),17-triene-9-carboxylic acid ((([1-(dimethylcarbamoylphenylmethyl)carbamoyl]-methyl)aminooxalyl)butyl)amide; Hepacivirus C [Chen 2006]
- 0.00024 mM for 12-cyclohexyl-11,14-dioxo-2,6-dioxa-10,13-diazatricyclo[14.3.1.17,10]henicosa-1(19),16(20),17-triene-9-carboxylic acid ((([1-(dimethylcarbamoylphenylmethyl)carbamoyl]methyl)aminooxalyl)butyl)amide (S-isomer); Hepacivirus C [Chen 2006]
- 0.00068 mM for 1-O-(3-O-galloylgalloyl)-2,3,4-tri-O-galloyl-beta-D-glucose; Hepacivirus C [Li 2007]
- 0.00077 mM for 3,3'-digalloylproprodelphinidin B2; Hepacivirus C [Zuo 2007]
- 0.0008 mM for 2-O-(4-O-galloylgalloyl)-1,3,4-tri-O-galloyl-beta-D-glucose; Hepacivirus C [Li 2007]
- 0.00091 mM for 3,3'-digalloylprocyanidin B2; Hepacivirus C [Zuo 2007]
- 0.001 mM for 1,3,4-tri-O-galloyl-beta-D-glucose; Hepacivirus C [Li 2007]
- 0.0047 mM for 4-phenylphenacetyl-L-Lys-L-Lys-agmatine (at pH 8.0 in Tris-HCl (10 mM), CHAPS (1 mM) and glycerol (20% v/v), at 25°C); West Nile virus [Lim 2011]
- 0.00851 mM for epigallocatechin-3-O-gallate; Hepacivirus C [Zuo 2007]
- 0.01009 mM for 1,3,6-tri-O-galloyl-beta-D-glucose; Hepacivirus C [Li 2007]
- 0.0182 mM for N-acetyl-L-Lys-L-Lys-agmatine (at pH 8.0 in Tris-HCl (10 mM), CHAPS (1 mM) and glycerol (20% v/v), at 25°C); West Nile virus [Lim 2011]
- 0.01855 mM for epicatechin-3-O-gallate; Hepacivirus C [Zuo 2007]
- 0.9497 mM for 3,6-di-O-galloyl-beta-D-glucose; Hepacivirus C [Li 2007]

Function:
- the catalytic triad is formed by residues H69, D97, and S163. The intramolecular interface between protease and helicase in CSFV NS3 is featured by three clusters of interactions, overview; Classical swine fever virus [Zheng 2017]
- evolution (comparison of the Flaviviridae NS3 proteases); Classical swine fever virus [Zheng 2017]
- evolution (the enzyme is well conserved among the Flaviviridae); Classical swine fever virus [Riedel 2012]
- malfunction (altering either of the autocleavage sites (Leu192/Met193 and Leu159/Lys160) by Leu deletion or mutation greatly inhibits RNA replication in a CSFV replicon system and results in a loss of genome RNA infectivity); Classical swine fever virus [Zheng 2017]
- malfunction (deletion of Leu1781 results in enzyme inactivation); Classical swine fever virus [Lamp 2013]
- malfunction the gain of function mutation 3/V132A as well as the mutations in the NS4A-kink region expose the TEV cleavage site suggesting a destabilization of the NS3/4A-kink interaction. Single mutations at the NS3/4A-kink interface allow for polyprotein processing and RNA replication. The gain of function mutation 3/V132A can be functionally substituted by the single mutations 4A/L45A or 4A/Y47A in NS2-3-independent virion morphogenesis. The replication-deficient NS3/4A double mutant 4A/L45-Y47-AA is functional in viral packaging when supplied in trans. Analysis of NS3 and NS2 mutations combined, overview; Classical swine fever virus [Dubrau 2017]
- metabolism (internal cleavage within the NS3 moiety is a common process that further extends the functional repertoires of the multifunctional NS2-3 or NS3 and represents another level of the complex polyprotein processing of Flaviviridae); Classical swine fever virus [Lamp 2013]
- metabolism upon infection of the host cell the viral RNA genome is translated into a polyprotein that is processed by cellular and viral proteases into the mature structural (SP) and nonstructural (NS) proteins. For members of the genus Pestivirus the array in the polyprotein is the following: NH2-Npro (N-terminal autoprotease), C (capsid protein, core), Erns (envelope protein RNase secreted), E1, E2, p7, NS2-3 (NS2 and NS3), NS4A, NS4B, NS5A, NS5B-COOH. The N-terminal autoprotease Npro generates its own C-terminus and thereby the N-terminus of the capsid protein core (C). Further cleavages releasing the structural proteins C, Erns, E1 and E2 as well as p7 are mediated by proteases residing in the endoplasmatic reticulum (ER). The cleavage between NS2 and NS3 is catalyzed by an autoprotease in NS2. The activity of the NS2 protease is temporally regulated by a cellular cofactor leading to significant amounts of uncleaved NS2-3 in pestivirus infected cells. The cleavages downstream of NS3, NS4A, NS4B and NS5A are catalyzed by the serine protease domain of NS3 which requires NS4A as cofactor for full proteolytic activity and is termed NS3-4A protease; Classical swine fever virus [Dubrau 2017]
- physiological function (NS3 is a multifunctional enzyme and a natural fusion of an N-terminal chymotrypsin-like serine protease and a C-terminal nucleotide triphosphatase (NTPase)/helicase. All Flaviviridae NS3 proteases require a segment of another viral protein, NS4A for pestiviruses, as the structurally integrated essential cofactor, termed protease cofactor segment (PCS) to fulfill the protease function, and for pestiviruses the protease is responsible for the cleavage of all the linkages in the NS3-NS4A-NS4B-NS5A-NS5B region of the viral polyprotein. The enzyme is a natural protease-helicase fusion protein, structure-function analysis, overview. Analysis of the mechanism of NS3 helicase regulation by its fusion partner protease); Classical swine fever virus [Zheng 2017]
- physiological function (nonstructural protein 3, NS3, is a nonstructural protein possessing serine protease, helicase, and NTPase activity, it is a key player in virus replication. Ability of NS3 of classical swine fever virus to compensate for disabling size increase of core protein, role of NS3 in particle assembly, overview. In addition to its essential role in RNA replication, NS3 apparently organizes the incorporation of RNA into budding virus particles); Classical swine fever virus [Riedel 2012]
- physiological function (pivotal for processing of a large portion of the viral polyprotein is a serine protease activity within nonstructural protein 3 that also harbors helicase and NTPase activities essential forRNA replication); Classical swine fever virus [Lamp 2013]
- physiological function cleavages downstream of NS3, NS4A, NS4B and NS5A, former parts of the viral polyprotein, are catalyzed by the serine protease domain of NS3 which requires NS4A as cofactor for full proteolytic activity and is termed NS3-4A protease. A special feature of pestiviruses is the existence of significant amounts of uncleaved NS2-3 in the infected cell and its essential role in virion formation, temporal restriction of NS2-3 processing by the NS2 autoprotease, mostly restricted to the early phase of infection. NS2-3 translated at later time points is only inefficiently processed leading to the accumulation of uncleaved NS2-3 which temporally correlates with the onset of virion morphogenesis. Downregulation of NS2-3 processing plays a crucial role for the non-cytopathogenic (ncp) biotype of pestiviruses in cell culture; Classical swine fever virus [Dubrau 2017]
- structure-function analysis suggests that NS3/4A can adopt two different conformations in the infected cell, a closed form that is used in RNA replication complexes and a more open conformation functional in viral assembly. Furthermore, the NS2-3/4A complex, required for virion assembly of prototype pestiviruses, displays a similar open conformation. CSFV NS3/4A complex crystal structure analysis, overview; Classical swine fever virus [Dubrau 2017]

Post-translational modification:
- proteolytic modification (autocatalytic intramolecular cleavages of the enzyme, overview. One cleavable peptide bond occurs between Leu1781 and Met1782, giving rise to a helicase subunit of 55 kDa and, depending on the substrate, a NS2-3 fragment of 78 kDa, or a NS3 protease subunit of 26 kDa. A second intramolecular cleavage is mapped to the Leu1748/Lys1749 peptide bond that yields a proteolytically inactive NS3 fragment. Deletion of either of the cleavage site residues resultsin a loss ofRNAinfectivity, indicating the functional importance of amino acid identity at the respective positions); Classical swine fever virus [Lamp 2013]
- proteolytic modification (the viral RNA genome contains one large open reading frame (ORF) encoding a polyprotein of about 4,000 amino acids. The polyprotein is co- and posttranslationally processed into at least 12 mature proteins by viral and host proteases through cis (intramolecular) or trans (intermolecular) mechanisms. Core, Erns, E1, and E2 are the structural proteins that become part of the mature virion, and the eight nonstructural proteins Npro, p7, NS2, NS3, NS4A, NS4B, NS5A, and NS5B are involved in polyprotein processing, viral genome replication, and virus morphogenesis. cis-Cleavage events are essential to generate structurally independent proteases that may carry out trans-cleavages more efficiently than proteases in the form of polyprotein. Limitations are also applied to cis-cleavages, as the intramolecular recognition of the cleavage site requires the protease protein to adopt certain conformations that may not always achievable. Two minor autocleavage sites, Leu192/Met193 and Leu159/Lys160, are detected within the NS3 protease module); Classical swine fever virus [Zheng 2017]
- proteolytic modification upon infection of the host cell, the viral RNA genome is translated into a polyprotein that is processed by cellular and viral proteases into the mature structural (SP) and nonstructural (NS) proteins. For members of the genus Pestivirus the array in the polyprotein is the following: NH2-Npro (N-terminal autoprotease), C (capsid protein, core), Erns (envelope protein RNase secreted), E1, E2, p7, NS2-3 (NS2 and NS3), NS4A, NS4B, NS5A, NS5B-COOH. The N-terminal autoprotease Npro generates its own C-terminus and thereby the N-terminus of the capsid protein core (C). Further cleavages releasing the structural proteins C, Erns, E1 and E2 as well as p7 are mediated by proteases residing in the endoplasmatic reticulum (ER). The cleavage between NS2 and NS3 is catalyzed by an autoprotease in NS2. The activity of the NS2 protease is temporally regulated by a cellular cofactor leading to significant amounts of uncleaved NS2-3 in pestivirus infected cells; Classical swine fever virus [Dubrau 2017]

Variants:
- it is shown that both NS3 helicase and NS3 proteinase-helicase constructs are capable of unwinding both the DNA and the RNA templates. In contrast, the full-length NS2B-NS3 proteinase-helicase unwinds only the RNA templates, whereas its DNA unwinding activity is severely repressed; West Nile virus [Chernov 2008]
- protease deletion constructs of the helicase domain NS3hel(deltaN166) and NS3hel(deltaN188), which are missing 166 and 188 amino acids, respectively, from the N-terminus of the NS3 protein. NS3hel(deltaN188) binds TS34 RNA, RNA binding by NS3hel(deltaN166) is not detectable; Hepacivirus C [Beran 2007]
- the NS3 protease is sensitive to N-terminal truncation because a deletion of 6 amino acids significantly reduces the cleavage efficiency at the NS4A/4B site; Bovine viral diarrhea virus 1 [Tautz 2000]
- using a construct consisting of the upstram NS2B sequence and the proteinase domain bearing a K48A mutation followed by the helicase domain and another constrcut lacking the helicase domain it is shown that the helicase domain does not significantly affect the proteolytic activity; West Nile virus [Chernov 2008]
- construction of recombinant full-length NS3 (residues 1 to 683) followed by the 8 N-terminal residues of NS4A, the NS3 sequence is preceeded by residues 21 to 57 of the protease cofactor NS4A; Classical swine fever virus [Dubrau 2017]
- D1686G (mutation does not induce obvious changes in processing); Bovine viral diarrhea virus 1 [Tautz 2000]
- D1695A (mutation does not induce obvious changes in processing); Bovine viral diarrhea virus 1 [Tautz 2000]
- H51A (mutant shows inactivated proteolytic activity); West Nile virus [Chernov 2008]
- K232A site-directed mutagenesis, helicase active site mutant; Classical swine fever virus [Dubrau 2017]
- K48A (to prevent its self-cleavage an autolytic site-deficient mutant is generated); West Nile virus [Chernov 2008]
- S135A (inactive); West Nile virus [Condotta 2010]
- S163A site-directed mutagenesis, protease active site mutant, proteolytically inactive; Classical swine fever virus [Dubrau 2017]
- S1752C (mutant enzyme exhibits only cleavage activity at the NS3/4A site); Bovine viral diarrhea virus 1 [Tautz 2000]
- S1752T (mutant enzyme exhibits only cleavage activity at the NS3/4A site); Bovine viral diarrhea virus 1 [Tautz 2000]
- S1752T (mutant enzyme still shows residual activity); Bovine viral diarrhea virus 1 [Tautz 2000]
- V132A mutation of residue 132 of the NS3 protease domain, the gain of function mutation in NS3 maps to a hydrophobic surface patch which interacts with the NS4A-kink region; Classical swine fever virus [Dubrau 2017]

Subunits:
- the NS3-NS4APCS protease contains a typical dual beta-barrel core observed in the chymotrypsin-like serine proteases, and the PCS participates in the folding of both the N- and C-terminal barrels (N-barrel and C-barrel). The N-terminal 14 residues intertwine with NS4A residues 29 to 41 to form a long anti-parallel beta-type structural element that bridges the N- and C-barrels of the protease. NS3 protease protein structure comparisons, overview; Classical swine fever virus [Zheng 2017]

pH optimum:
- 8 (assay at); West Nile virus [Chernov 2008]

Crystal structure:
- crystal structure of inhibitors bound to the protease, show close interaction of the macrocycle with the Ala156 methyl group and S4 pocket; Hepacivirus C [Chen 2006]
- crystal structure of SCH446211 bound to NS3/NS4A. The P1 (S)-diastereomer is the active component. A reversible covalent bond is formed between the enzyme active site serine (Ser139) hydroxyl and the ketone carbonyl of the inhibitor. The resulting oxygen anion is stabilized by hydrogen bonding with His57. P3 tert-butyl glycine makes hydrophobic contact with the S3 pocket. The NH of the P3 carbamate and the carbonyl at P3 make H bonds with Ala-157. The P2 dimethyl-cyclopropyl proline adopts a bent conformation, placing the two methyl groups in close proximity to Arg-155. The cyclopropyl alanine residue at P1 fits well in the shallow hydrophobic S1 pocket. The P1' glycine moiety does not H bond with the enzyme backbone but allows the P1-P2' residues to form a C-clamp that wraps around the side chain of lysine 136 for improved overall binding; Hepacivirus C [Bogen 2006]
- purified full-length CSFV NS3 with its NS4A PCS covalently tethered to its N terminus through a flexible linker, X-ray diffraction structure determination and analysis at 2.35 A resolution; Classical swine fever virus [Zheng 2017]
- purified recombinant soluble CSFV NS4A37NS3 complex, X-ray diffraction structure determination and analysis at 3.05-3.21 A resolution; Classical swine fever virus [Dubrau 2017]

Cloning:
- complete genomic nucleotide sequence; Bovine viral diarrhea virus 1 [Deng 1992]
- expressed in Escherichia coli as a His-tagged fusion protein; West Nile virus [Chernov 2008]
- into plasmid pMANS34NSH and expressed in Escherichia coli JM109. Chimeric plasmid pCI-neo-NS3/4A-SEAP expressed in Cos-7 cells; Hepacivirus C [Zuo 2007]
- into vectors pET15b and pET-SUMO; Hepacivirus C [Beran 2007]
- recombinant expression of His-tagged wild-type and mutant enzymes in Escherichia coli; Classical swine fever virus [Dubrau 2017]

Purification:
- by affinity chromatography; Hepacivirus C [Li 2007]
- on nickel column and by gel filtration; Hepacivirus C [Beran 2007]
- recombinant His-tagged wild-type and mutant enzymes from Escherichia coli by nickel affinity chromatography, followed by tag cleavage through TEV protease; Classical swine fever virus [Dubrau 2017]
- using HiTrap Co2+-chelating chromatography; West Nile virus [Chernov 2008]

Application:
- drug development (binding mode of 2-O-(4-O-galloylgalloyl)-1,3,4-tri-O-galloyl-beta-D-glucose can be used as a scaffold for anti-HCV for the further reconstruction and design of new protease inhibitors); Hepacivirus C [Li 2007]
- drug development (nonpeptide inhibitors of NS3-SP from Chinese herbal medicine Rhodiola kirilowii may serve as potential candidate anti-hepatitis C virus agents. Cell viability and secreted alkaline phosphatase (SEAP) activity assays with the nonpeptide inhibitors of NS3-SP reveal little if any toxicity); Hepacivirus C [Zuo 2007]
- medicine (NS3 protease domain is essential for the process of viral RNA replication and, given its electrostatic contribution to RNA binding, it may also assist in packaging of the viral RNA); Hepacivirus C [Beran 2007]

Names used:
- border disease virus NS3 endopeptidase; Bovine viral diarrhea virus 1 [Wiskerchen 1991]
- BVD NS3 endopeptidase; Bovine viral diarrhea virus 1 [Wiskerchen 1991]
- BVDV NS3 endopeptidase; Bovine viral diarrhea virus 1 [Wiskerchen 1991]
- classical swine fever virus NS3 endopeptidase; Bovine viral diarrhea virus 1 [Wiskerchen 1991]
- CSFV NS3; Classical swine fever virus [Zheng 2017, Dubrau 2017]
- CSFV NS3 endopeptidase; Bovine viral diarrhea virus 1 [Wiskerchen 1991]
- flavivirus NS3 protease; West Nile virus [Condotta 2010]
- nonstructural protein 3; Hepacivirus C, Classical swine fever virus [Beran 2007, Lamp 2013, Riedel 2012]
- nonstructural protein NS3; Bovine viral diarrhea virus 1 [Deng 1992, Wiskerchen 1991]
- NS2B/NS3 protease; West Nile virus [Condotta 2010, Lim 2011]
- NS3; Bovine viral diarrhea virus 1, Classical swine fever virus [Xu 1997, Wiskerchen 1991, Lamp 2013, Riedel 2012]
- NS3 protease; Hepacivirus C [Chen 2006]
- NS3 protein; Hepacivirus C [Beran 2007]
- NS3 proteinase; Bovine viral diarrhea virus 1, West Nile virus [Xu 1997, Wiskerchen 1991, Chernov 2008]
- NS3 serine protease; Bovine viral diarrhea virus 1, Hepacivirus C [Tautz 2000, Wiskerchen 1991, Zuo 2007, Li 2007, Chen 2008, Bogen 2006]
- NS3-4A protease; Classical swine fever virus [Dubrau 2017]
- NS3-SP; Hepacivirus C [Zuo 2007]
- NS3prohelx (NS3 is a bifunctional enzyme consisting of protease (NS3pro) and helicase (NS3hel)); West Nile virus [Condotta 2010]
- P80pestivirus P80 protein; Bovine viral diarrhea virus 1 [Wiskerchen 1991]
- pestivirus NS3 protease; Classical swine fever virus [Zheng 2017]
- S31.001 (Merops ID); Bovine viral diarrhea virus 1 [Deng 1992]
- viral diarrhea virus endopeptidase; Bovine viral diarrhea virus 1 [Wiskerchen 1991]
- WNV NS2B/NS3; West Nile virus [Condotta 2010]

References:
[Xu 1997] Xu, J.; Mendez, E.; Caron, P.R.; Lin, C.; Murcko, M.A.; Collett, M.S.; Rice, C.M. Bovine viral diarrhea virus NS3 serine proteinase: polyprotein cleavage sites, cofactor requirements, and molecular model of an enzyme essential for pestivirus replication (1997), J. Virol., 71, 5312-5322.
[Deng 1992] Deng, R.; Brock, K.V. Molecular cloning and nucleotide sequence of a pestivirus genome, noncytopathic bovine viral diarrhea virus strain SD-1 (1992), Virology, 191, 867-869.
[Tautz 2000] Tautz, N.; Kaiser, A.; Thiel, H.J. NS3 serine protease of bovine viral diarrhea virus: characterization of active site residues, NS4A cofactor domain, and protease-cofactor interactions (2000), Virology, 273, 351-363.
[Chen 2006] Chen, K.X.; Njoroge, F.G.; Arasappan, A.; Venkatraman, S.; Vibulbhan, B.; Yang, W.; Parekh, T.N.; Pichardo, J.; Prongay, A.; Cheng, K.C.; Butkiewicz, N.; Yao, N.; Madison, V.; Girijavallabhan, V. Novel potent hepatitis C virus NS3 serine protease inhibitors derived from proline-based macrocycles (2006), J. Med. Chem., 49, 995-1005.
[Wiskerchen 1991] Wiskerchen, M.; Collett, M.S. Pestvirus gene expression: protein p80 of bovine viral diarrhea virus is a proteinase involved in polyprotein processing (1991), Virology, 184, 341-350.
[Zuo 2007] Zuo, G.; Li, Z.; Chen, L.; Xu, X. Activity of compounds from Chinese herbal medicine Rhodiola kirilowii (Regel) Maxim against HCV NS3 serine protease (2007), Antiviral Res., 76, 86-92.
[Li 2007] Li, X.; Zhang, W.; Qiao, X.; Xu, X. Prediction of binding for a kind of non-peptic HCV NS3 serine protease inhibitors from plants by molecular docking and MM-PBSA method (2007), Bioorg. Med. Chem., 15, 220-226.
[Chen 2008] Chen, K.X.; Vibulbhan, B.; Yang, W.; Cheng, K.C.; Liu, R.; Pichardo, J.; Butkiewicz, N.; Njoroge, F.G. Potent and selective small molecule NS3 serine protease inhibitors of Hepatitis C virus with dichlorocyclopropylproline as P2 residue (2008), Bioorg. Med. Chem., 16, 1874-1883.
[Beran 2007] Beran, R.K.; Serebrov, V.; Pyle, A.M. The serine protease domain of hepatitis C viral NS3 activates RNA helicase activity by promoting the binding of RNA substrate (2007), J. Biol. Chem., 282, 34913-34920.
[Bogen 2006] Bogen, S.L.; Arasappan, A.; Bennett, F.; Chen, K.; Jao, E.; Liu, Y.T.; Lovey, R.G.; Venkatraman, S.; Pan, W.; Parekh, T.; Pike, R.E.; Ruan, S.; Liu, R.; Baroudy, B.; Agrawal, S.; Chase, R.; Ingravallo, P.; Pichardo, J.; Prongay, A.; Brisson, J.M.; Hsieh, T.Y.; Cheng, K.C.; Kemp, S.J.; Levy, O.E.; Lim-Wilby, M.; Tamura, S.Y.; Saksena, A.K.; Girijavallabhan, V.; Njoroge, F.G. Discovery of SCH446211 (SCH6): a new ketoamide inhibitor of the HCV NS3 serine protease and HCV subgenomic RNA replication (2006), J. Med. Chem., 49, 2750-2757.
[Chernov 2008] Chernov, A.V.; Shiryaev, S.A.; Aleshin, A.E.; Ratnikov, B.I.; Smith, J.W.; Liddington, R.C.; Strongin, A.Y. The two-component NS2B-NS3 proteinase represses DNA unwinding activity of the West Nile virus NS3 helicase (2008), J. Biol. Chem., 283, 17270-17278.
[Condotta 2010] Condotta, S.A.; Martin, M.M.; Boutin, M.; Jean, F. Detection and in-cell selectivity profiling of the full-length West Nile virus NS2B/NS3 serine protease using membrane-anchored fluorescent substrates (2010), Biol. Chem., 391, 549-559.
[Lim 2011] Lim, H.A.; Joy, J.; Hill, J.; San Brian Chia, C. Novel agmatine and agmatine-like peptidomimetic inhibitors of the West Nile virus NS2B/NS3 serine protease (2011), Eur. J. Med. Chem., 46, 3130-3134.
[Lamp 2013] Lamp, B.; Riedel, C.; Wentz, E.; Tortorici, M.A.; Ruemenapf, T. Autocatalytic cleavage within classical swine fever virus NS3 leads to a functional separation of protease and helicase (2013), J. Virol., 87, 11872-11883.
[Riedel 2012] Riedel, C.; Lamp, B.; Heimann, M.; Koenig, M.; Blome, S.; Moennig, V.; Schuettler, C.; Thiel, H.J.; Ruemenapf, T. The core protein of classical Swine Fever virus is dispensable for virus propagation in vitro (2012), PLoS Pathog., 8, e1002598.
[Zheng 2017] Zheng, F.; Lu, G.; Li, L.; Gong, P.; Pan, Z. Uncoupling of protease trans-cleavage and helicase activities in pestivirus NS3 (2017), J. Virol., 91, e01094-17 .
[Dubrau 2017] Dubrau, D.; Tortorici, M.A.; Rey, F.A.; Tautz, N. A positive-strand RNA virus uses alternative protein-protein interactions within a viral protease/cofactor complex to switch between RNA replication and virion morphogenesis (2017), PLoS Pathog., 13, e1006134 .